Pathway figure: Preliminary construction of a regulatory network of miRNAs in the pathogenesis of nucleus pulposus degeneration - a review based on data mining
Paper: Preliminary construction of a regulatory network of miRNAs in the pathogenesis of nucleus pulposus degeneration - a review based on data mining. Yingjun Guo, et al. Am J Transl Res. 2021;13(9):9919-9931. PMC8507033, F4
Candidate Homo sapiens genes, from OCR of the figure and alias matching: GDF5, TRAF6, IRAK1, TCF7L2, STAT3, TLR4

Caption: Inflammation regulatory network in NPCs with miRNAs. Both NF-κB and MAPK are classical inflammatory pathways, and most miRNAs in this regulatory network also indirectly regulate inflammatory response through these two pathways. miR-223-3p and miR-155 inhibit the activity of NF-κB by inhibiting p65 phosphorylation and TCF7L2 expression, respectively. miR-27a and miR-148a-3p can promote and inhibit p38 phosphorylation, respectively, and further regulate MAPK pathway activity. At the same time, both miR-34a and miR-132 can promote the phosphorylation of ERK1/2 by inhibiting GDF5, and finally promote the activity of MAPK pathway. miR-194-5p can inhibit the activity of the above two pathways by targeting TRAF6, while miR-155 can directly target inhibition of C/EBPβ, and then enhance the inhibition ability of miR-194-5p on TRAF6-C/EBPβ-inflammation axis. miR-140-5p can inhibit the expression of TLR4, and then reduce the severity of inflammation. miR-146a-5p activates the Jak/STAT3 through the unknown pathway, thereby promoting inflammation.
